MNXR169366: reaction in the MetaNetX namespace

Reaction: reduced [NADPH--hemoprotein reductase] (MNXM1090405) + O2 (MNXM735438) + 12-hydroxyoctadecanoate (MNXM97643) = oxidized [NADPH--hemoprotein reductase] (MNXM1090406) + 12,18-dihydroxyoctadecanoate (MNXM163105) + H2O (WATER)
Not balanced or not checked.
Compounds:
- reduced [NADPH--hemoprotein reductase] (MNXM1090405; rheaG:11964)
- O2 (MNXM735438; chebi:15379), O2, charge 0, SMILES O=O
- 12-hydroxyoctadecanoate (MNXM97643; chebi:84201), C18H35O3, charge -1, SMILES CCCCCCC(O)CCCCCCCCCCC(=O)[O-]
- oxidized [NADPH--hemoprotein reductase] (MNXM1090406; rheaG:11965)
- 12,18-dihydroxyoctadecanoate (MNXM163105; chebi:91294), C18H35O4, charge -1, SMILES O=C([O-])CCCCCCCCCCC(O)CCCCCCO
- H2O (WATER; mnx:WATER), H2O, charge 0, SMILES [H]O[H]

The same reaction in each source database:
- Rhea 49376: 12-hydroxyoctadecanoate + reduced [NADPH--hemoprotein reductase] + O2 = 12,18-dihydroxyoctadecanoate + oxidized [NADPH--hemoprotein reductase] + H2O + H(+)
